Gsc (MGI:MGI:95841)
Organism: Mus musculus
Type: Gene Ontology causal activity model

Annotated activities:
- Gsc acts causally upstream of or within signal transduction involved in regulation of gene expression [direct assay: PMID 18462699]
- Gsc acts causally upstream of or within anatomical structure morphogenesis [genetic interaction: PMID 9226455]
- Gsc acts causally upstream of or within ear development (results in development of tympanic ring) [mutant phenotype: PMID 7555718]
- Gsc acts causally upstream of or within embryonic skeletal system morphogenesis [mutant phenotype: PMID 7555718]
- Gsc acts causally upstream of or within dorsal/ventral neural tube patterning (occurs in neural tube) [genetic interaction: PMID 9226455]
- Gsc acts causally upstream of or within negative regulation of Wnt signaling pathway [mutant phenotype: PMID 17127040]
- Gsc acts causally upstream of or within ear development (results in development of malleus) [mutant phenotype: PMID 7555718]
- Gsc acts causally upstream of or within negative regulation of transcription by RNA polymerase II (input Mixl1) [genetic interaction: PMID 17568773]
- Gsc acts causally upstream of or within muscle organ morphogenesis [mutant phenotype: PMID 7555718]
- Gsc acts causally upstream of or within forebrain development (results in development of telencephalon) [genetic interaction: PMID 17127040]
- Gsc has protein binding; input Hdac11 [physical interaction: PMID 17568773]
- Gsc has protein binding; input Hdac1 [physical interaction: PMID 17568773]
- Gsc has protein binding; input Hdac4 [physical interaction: PMID 17568773]
- Gsc has protein binding; input Foxh1 [physical interaction: PMID 17568773]
Other statements:
- Gsc (part of transcription regulator complex) [direct assay: PMID 17568773]